Regulon: RpsA regulon
Organism: Escherichia coli K-12 MG1655
Source: RegulonDB 14.5
Regulator type: regulator
Targets: 5 genes (4 activated, 1 repressed, 0 both)
Sequences: binding site in capitals, flanks in lower case

Regulated transcription units and genes:
- rpsA: rpsA, 30S ribosomal subunit protein S1
    repressor, site ccgttgcaatGGAATGACAGCGGGTATGTTAAACAACCCCATCCGGCATGGAGCCAGGTGGACGTTAAATATAAACCTGAagattaaaca at -44.5 from the first gene; strong evidence (site mutation; inferred from expression pattern). PMID 11483525, 2120211, 6267426
- manY: manY, mannose-specific PTS enzyme IIC component
    activator, site gttgattatcACTCAGTTTTCACActtaagtctt at -37.5 from the first gene; strong evidence (site mutation; inferred from physical interaction). PMID 32291821
- fis: fis, DNA-binding transcriptional dual regulator Fis
    activator, site gcatacttcgAAAATTTtgcgtaaaca at -36.0 from the first gene; weak evidence (inferred from expression pattern). PMID 22389479
- pnp: pnp, polynucleotide phosphorylase
    activator; weak evidence (inferred from high throughput direct assay). PMID 25825432
- rpsO: rpsO, 30S ribosomal subunit protein S15
    activator, site gtcctttcatTCTATATACTTTGGAGTTTTAAAATGTctctaagtac at -10.0 from the first gene; weak evidence (inferred from high throughput direct assay; inferred from direct assay). PMID 24339747, 28027957
